Reaction: S-Adenosyl-L-methionine + Dopamine <-> S-Adenosyl-L-homocysteine + 3-Methoxytyramine (SABIO-RK)
Pathways: Betalain biosynthesis; Metabolic pathways; Tyrosine metabolism
KEGG Reaction: R04301